FeS-Proteins (cpd27063) in ModelSEED biochemistry

Synonyms: an Fe-S protein; an iron-sulfur protein

MetaCyc FeS-Proteins

Formed in:
- FeS-Proteins-Reduced + Ox-Demethylmenaquinone-Oxidoreductases <=> FeS-Proteins + Red-Demethylmenaquinol-Oxidoreductases (rxn27830)
- FeS-Proteins-Reduced + Ox-Ubiquinone-8-Oxidoreductases <=> FeS-Proteins + Red-Ubiquinol-8-Oxidoreductases (rxn27854)
- FeS-Proteins-Reduced + Ox-Menaquinone-8-Oxidoreductases <=> FeS-Proteins + Red-Menaquinol-8-Oxidoreductases (rxn27992)
Consumed in:
- FeS-Proteins + Red-FADH2-Flavoproteins <=> 2 H+ + FeS-Proteins-Reduced + Ox-FAD-Flavoproteins (rxn19687)
- FeS-Proteins + Red-FMNH2-Flavoproteins <=> 2 H+ + FeS-Proteins-Reduced + Ox-FMN-Flavoproteins (rxn19709)
- 2 e- + FeS-Proteins <=> FeS-Proteins-Reduced (rxn20771)